Predicted human protein complexes, hu.MAP 2.0, confidence level 5 of 5 (1 is the highest)

Complex 06930: C8orf74, CCDC120, MORN2
Complex 06931: MEX3D, ABHD8, ARMC5, CCZ1B, TCAIM, MEX3C, IPMK, CPS1, MSH3, LMO2, MN1
Complex 06932: NUDCD1, DHX32, GDF11, LIPH, TPP1, TTMP
Complex 06935: ACADVL, VPS37C, SNX8, POR
Complex 06936: PCDHGB5, PCDHGB4
Complex 06937: PSME3IP1, RAB40AL, RASL10B, RAB40A
Complex 06938: SLC39A9, METTL16, FKRP
Complex 06941: CHCHD10, ZNF579, KLF13, BAG1, BNC2, CHCHD2P9
Complex 06943: CD55, C2
Complex 06944: C1orf52, CWF19L2, CCDC12, ZNF830, STEEP1, FAM32A, CACTIN, CRNKL1, CWC15, BUD31, TSSC4, RAB43, BCAS2, CDC40, RBM22, DHX8, SYF2, ISY1, SLU7, ESS2, XAB2, SNW1, PPIE, AQR
Complex 06949: HIBADH, CNN1
Complex 06950: TINAGL1, CLNS1A, COPRS, WDR77, RIOK1, PRMT5
Complex 06953: SETD1B, SETD1A, BOD1L1, ASH2L, RBBP5, HCFC2, CXXC1, MDK
Complex 06954: C5orf22, CYB5A, RIOX2, SURF2, SSB
Complex 06955: RNF213, PTPRF, GSDME, SCN2B, PTPRD, RRP1
Complex 06958: GABARAPL1, TBC1D25, NSMAF
Complex 06961: SCAF11, SRSF11, LUC7L3, SREK1, RBM39, DDX46, U2AF2, SON
Complex 06963: CEP250, MRGBP, DGKA, EP400P1
Complex 06965: EEF1AKMT1, EEF1A2, NXPH2
Complex 06974: EIF2AK3, TMEM258, STT3B, STT3A, RPN2, MLEC, KDSR
Complex 06975: PSMB10, RNF181, PSMG3, PSMA5, PSMB9, PSMB1, PSMA1, PSMB4, PSMB5, PSMB3, PSMG4, PSME4, PSMB6, PSMA3, PSMA2, PSMB8, PSMG2, PSMA4, PSMB2, PSMG1, PSMB7, PSMA8, PSMA7, EIF2D, PSME2, PSMA6, PSME1, UBFD1, POMP, CTRL
Complex 06977: SH3BGRL2, GPALPP1, PPIL1, PGM5
Complex 06978: C6orf89, SLC41A3, CHRND, HTR3A, ABCA7, OCA2
Complex 06982: SEC61A1, PGRMC2, DDOST, MAGT1, JAGN1, SEC63, RPN1
Complex 06983: RAPGEF6, CD68, SYT4, CTSO, GRN
Complex 06986: RAC2, RAC1, RAC3
Complex 06989: ANKRD30B, TRIM17, CCDC15, ZNF761, METTL8, ZNF479, TRIM47, ZNF254, TRIM44, DACH1, ZNF91, DACH2
Complex 06995: TCEA2, BROX
Complex 06996: C15orf40, METTL13, HELLS, ZFR
Complex 07001: TNFRSF19, UBTD2, SMR3B, GALT, FLG
Complex 07002: RABGGTA, PCDHGB6, RAB22A, RAB31, RAB9B, TRIM4, RAB9A, CHML, GDI2, CHM
Complex 07006: HSD17B10, NUDT19, HDAC10, ACSL5, NOVA1, NOVA2, PCBP3, HADH
Complex 07007: GARIN1A, RAB2A, RAB2B
Complex 07008: ZBTB34, KDM3B, TH
Complex 07011: MINDY1, RNF126, TIMM8B, TTLL12, ARPP19, PTBP1, UBL4A, TRMT5, GET4, GET1, GET3, BAG6
Complex 07016: PDZRN3, TYSND1, FAM13C, DUSP11, NKX2-5, AHCYL2, AHCYL1, PITX2, HOXC9, HOXB6, JOSD2, ZIC2